THBS4
Organism: Homo sapiens
Identifier: P35443
Protein name: Thrombospondin-4

Regulation collected from pathway and interaction resources:
1. MYC (Myc proto-oncogene protein) induces transcription of THBS4 [DoRothEA-A, HTRI, HTRIdb, RegNetwork, TRED, DoRothEA confidence A; PMID 12747840]

Intercellular roles and location: adhesion, ecm, extracellular, intracellular, ligand, matrix adhesion, secreted